Kinase: NTRK2 (neurotrophic receptor tyrosine kinase 2)
Species: Homo sapiens
Database: PhosphoSitePlus kinase-substrate dataset
Notation: residue and position, then seven residues on each side, with modifiable residues in lower case

Substrates (3):
- KCNA3 (potassium voltage-gated channel subfamily A member 3): Y499 EGEEQSQyMHVGsCQ (in vivo); Y161 PSFDAILyyyQSGGR in BTB_2 (in vivo); Y162 SFDAILyyyQSGGRI in BTB_2 (in vivo); Y163 FDAILyyyQSGGRIR in BTB_2 (in vivo)
- NTRK2 (neurotrophic receptor tyrosine kinase 2): Y516 PVIENPQyFGITNSQ (in vitro)
- SHC3 (SHC adaptor protein 3): Y218 GDGSDHPyyNSIPSK (in vitro); Y256 FAGKEQTyyQGRHLG (in vitro); Y301 PTGEAPTyVNTQQIP (in vitro); Y257 AGKEQTyyQGRHLGD (in vitro); Y283 RQGSSDIySTPEGKL (in vitro); Y219 DGSDHPyyNSIPSKM (in vitro)
